Organism: Homo sapiens

Regulation collected from pathway and interaction resources:
PLK1 (Serine/threonine-protein kinase PLK1) acts on [this gene product] [PhosphoSite, SIGNOR, iPTMnet; PMID 24427308]
FOXP3 (Forkhead box protein P3) regulates transcription of [this gene product] [HTRIdb; PMID 20554955]
hsa-miR-142-5p targets the mRNA of [this gene product] [miRTarBase; PMID 32999756]
Small molecules without a cited paper, each acts on [this gene product]: 5978 [CancerDrugsDB]
Phosphorylation at Thr155 by PLK1 [PhosphoSite, SIGNOR; PMID 24427308]
Binding partners, no direction known: ANXA11 [HPRD, SPIKE; PMID 9268363, 16189514]; CACNA1C [CA1, Cui2007, HPRD, Wang; PMID 9668070]; CALCOCO2 [DIP, HINT, HPRD, IntAct, SPIKE; PMID 18330356, 16189514, 25416956, 17145710]; GCA [DIP, HINT, HPRD, Lit-BM-17, SPIKE; PMID 18330356, 12804766, 16713569]; PSEN1 [CA1, Cui2007, Wang; PMID 10748169]; PSEN2 [HPRD, SPIKE; PMID 10748169, 16189514]; RYR2 [BioGRID, HPRD; PMID 33060591, 7592856]; SMAD2 [HPRD, SPIKE; PMID 15231748]; [this gene product] [BioGRID, DIP, HINT, HPRD, IntAct, Lit-BM-17; PMID 11714909, 18330356, 12804766, 17699613, 26577048, 28726784, 16169070]

Intercellular roles and location: intracellular
NetPath pathways: Epidermal growth factor receptor (EGFR)

Target: SRI
Identifier: P30626
Protein name: Sorcin